MAPK8IP3 (Homo sapiens): relations recorded in PhosphoSitePlus

MAPK8IP3 has its phosphorylation controlled by ROCK1 [PMID 19036714, 20886841, 21983960, 22617229, 23749302, 23911959 and 4 more].